Drug: Levodropropizine (INN)
KEGG drug D08119
Also called: Levopront (TN)

Properties:
  Formula: C13H20N2O2
  Exact mass: 236.1525
  Mol weight: 236.31

Efficacy:
  Antitussive

Classification:
  Anatomical Therapeutic Chemical (ATC) classification > R RESPIRATORY SYSTEM > R05 COUGH AND COLD PREPARATIONS > R05D COUGH SUPPRESSANTS, EXCL. COMBINATIONS WITH EXPECTORANTS > R05DB Other cough suppressants > R05DB27 Levodropropizine

Comment:
  Phenylpiperazine derivative
  ATC code: R05DB27

Cross-references:
  CAS: 99291-25-5
  PubChem: 96024809
  LigandBox: D08119
